MNXR131614: corrinoid adenosyltransferase

Reaction: GTP (MNXM1103553) + Cbl (MNXM1104756) = Guanosylcobalamin (MNXM167882) + triphosphate (MNXM332)
Not balanced or not checked.
Compounds:
- GTP (MNXM1103553; chebi:37565), C10H12N5O14P3, charge -4, SMILES NC1=NC2=C(N=CN2[C@@H]2O[C@H](COP(=O)([O-])OP(=O)([O-])OP(=O)([O-])[O-])[C@@H](O)[C@H]2O)C(=O)N1
- Cbl (MNXM1104756; seedM:cpd00635), C62H87CoN13O14P, charge -2, SMILES CC1=C(C)C=C2C(=C1)N1C=[N+]2[C@H]2O[C@H](CO)[C@@H](OP(=O)([O-])O[C@H](C)CNC(=O)CC[C@@]3(C)C4=C(C)C5=[N+]6C(=CC7=C(CCC(N)=O)[C@](C)(CC(N)=O)C8=C(C)C9=[N+]%10[C@@](C)([C@@H]([C@@H]3CC(N)=O)N4[Co-4]16%10N78)[C@@](C)(CC(N)=O)[C@@H]9CCC(N)=O)C(C)(C)[C@@H]5CCC(N)=O)[C@H]2O
- Guanosylcobalamin (MNXM167882; sabiorkM:28186)
- triphosphate (MNXM332; chebi:18036), O10P3, charge -5, SMILES O=P([O-])([O-])OP(=O)([O-])OP(=O)([O-])[O-]
EC numbers: 2.5.1.17 (corrinoid adenosyltransferase)

The same reaction in each source database:
- SABIO-RK 12938: GTP + Cob(I)alamin = Triphosphate + Guanosylcobalamin
